Reaction: 2 thiosulfate (MNXM1094289) + 2 an oxidized c-type cytochrome (MNXM230) = tetrathionate (MNXM1781) + 2 H(+) (MNXM1) + 2 a reduced c-type cytochrome (MNXM731959)
Mass and charge balanced.
Compounds:
- thiosulfate (MNXM1094289; chebi:33542), HO3S2, charge -1, SMILES [H]SS(=O)(=O)[O-]
- an oxidized c-type cytochrome (MNXM230; metacycM:Cytochromes-C-Oxidized), C34H32FeN4O4S2*2, charge -1, SMILES [*]SC(C)C1=C(C)C2=CC3=C(C(C)S[*])C(C)=C4C=C5C(C)=C(CCC(=O)[O-])C6=[N+]5[Fe-]5(N7C(=CC1=[N+]25)C(C)=C(CCC(=O)[O-])C7=C6)N43
- tetrathionate (MNXM1781; chebi:15226), O6S4, charge -2, SMILES O=S(=O)([O-])SSS(=O)(=O)[O-]
- H(+) (MNXM1; mnx:PROTON), H, charge 1, SMILES [H+]
- a reduced c-type cytochrome (MNXM731959; metacycM:Cytochromes-C-Reduced), C34H32FeN4O4S2*2, charge -2, SMILES [*]SC(C)C1=C(C)C2=CC3=C(C(C)S[*])C(C)=C4C=C5C(C)=C(CCC(=O)[O-])C6=[N+]5[Fe-2]5(N7C(=CC1=[N+]25)C(C)=C(CCC(=O)[O-])C7=C6)N43

The same reaction in each source database:
- MetaCyc: 2 an oxidized c-type cytochrome + 2 thiosulfate <=> tetrathionate + 2 a reduced c-type cytochrome + 2 H+

Names: thiosulfate dehydrogenase
EC numbers: 1.8.2.2 (thiosulfate dehydrogenase)
Source identifiers: MetaCyc THIOSULFATE-DEHYDROGENASE-RXN
MetaNetX MNXR141006
